MNXR163447: bacteriochlorophyllide-c:S-adenosyl-L-methionine oxidoreductase (C-7(1)-hydroxylating)

Reaction: 2 5'-deoxyadenosine (MNXM1103313) + 2 H(+) (MNXM1) + 2 L-methionine (MNXM738804) + Bacteriochlorophyllide e (MNXM743678) = 2 S-adenosyl-L-methionine (MNXM1363767) + Bacteriochlorophyllide c (MNXM726550) + H2O (WATER)
Mass and charge balanced.
EC numbers: 1.17.98.2 (bacteriochlorophyllide c C-7(1)-hydroxylase)

The same reaction in each source database:
- KEGG R11710 (bacteriochlorophyllide-c:S-adenosyl-L-methionine oxidoreductase (C-7(1)-hydroxylating)): 2 S-Adenosyl-L-methionine + Bacteriochlorophyllide c + H2O <=> Bacteriochlorophyllide e + 2 5'-Deoxyadenosine + 2 L-Methionine
